# Stramonin B
KEGG compound C09552

[Properties]
  Formula: C15H18O4
  Exact mass: 262.1205
  Mol weight: 262.30

[Classification]
  Phytochemical compounds > Terpenoids > Sesquiterpenoids (C15) > Pseudoguaianolide

[Cross-references]
  CAS: 65179-88-6
  PubChem: 11743
  KNApSAcK: C00003369
  NIKKAJI: J20.463C
